TLRs multiple signaling pathways
Multifaceted roles of Toll-like receptors in acute kidney injury. Rakhshinda Habib. Heliyon. 2021 Mar;7(3):e06441. PMC7944035, F1

Overview of the TLRs multiple signaling pathways. DAMPs activate TLRs then a cytoplasmic receptor domain TIR recruits signal transduction adaptor molecules to initiate signaling. Signaling pathways are broadly categorized into two distinct classes on the basis of adaptor usage, MyD88-dependent pathways and TRIF-dependent pathways. Adaptor molecule MyD88 forms a complex with IRAK family. This complex then activates TAK1. TAK1 binds to the IκB kinase, which is a central regulator of NF-κB activation and allowing it to translocate into the nucleus. Transcription factors, including NF-κB, AP-1, MAPKs and IRF3 family members, can be activated by the TRIF-dependent pathway to induce the production of pro-inflammatory cytokinessuch as IL-6, INF-1, IL-1β, and TNF-α.Pathways of fibrosisproceed with activation of SMAD2 phosphorylation which is triggered by TLRs activated NLRP3 inflammasome formation and ASC expression. The inflammasomes also trigger caspase-1-dependent pyroptosis and IL-1β secretion. Activated TLR2 on CD133+/CD24+ renal progenitor cells can accelerate tubular repair via release of soluble factors inhibin A and decorinand inhibiting apoptosis of renal tubular epithelial cells via the IGF type I receptor/Akt-signaling pathway. TLR4 agonists induce the release of IL-22 secretion by macrophages, which in turn activates its receptor (exclusively present on tubular epithelia) to accelerate re-epithelialization in vivo through activation of the Jak/STAT3 and ERK1/2 pathways. TLRs, Toll like receptors; DAMPs, damage-associated molecular patterns; TIR, Toll/IL-1β receptor; MyD88, myeloid differentiation factor 88; IRAK, interleukin receptor–associated kinase; IκB, inhibitor of kappa B; NF-κB, nuclear factor kappa B; AP-1, activating protein-1; MAPKs, mitogen-activated protein kinase; IRF3, interferon regulatory factor 3; TRIF, TIR domain containing adaptor protein-inducing IFN-β; IL, interleukin; INF, interferon; TNF-α, tumor necrosis factor alpha; NLRP3, NLR family pyrin domain containing 3; ASC, apoptosis-associated speck-like protein; IGF, Insulin-like growth factor; Jak/STAT3, janus kinase-signal transducer and activator of transcription 3; ERK, extracellular-signal-regulated kinase.

Candidate Homo sapiens genes, from OCR of the figure and alias matching: IGF1, NLRP3, IRF3, TLR4, SMAD2, SMAD1, STAT3, CD24, MYD88
